Molecular crosslinks produced by the interaction of the HSCs and LSCs
The Therapeutic Potential of a Strategy to Prevent Acute Myeloid Leukemia Stem Cell Reprogramming in Older Patients. Moon Nyeo Park, et al. Int J Mol Sci. 2023 Aug;24(15). PMC10418941, F2

An overview of the molecular crosslinks produced by the interaction of the HSCs and LSCs. AML cells infiltrate the vascular niche of HSCs and directly influence the LSCs that initiate the disease [60,61]. In the population of somatic cells with stem cell-like features (LSCs), extracellular matrix (ECM) components forced tumor-promoting stem cell signaling pathways like KLF4, Bmi-1, Wnt, Nanog, and Oct4, propagating metastasis [90,91,92]. HSCs encompass a range of molecules that play crucial roles in cellular processes. These markers include the T cell marker TIM3 (also known as CD366), which is associated with exhaustion or dysfunction of T cells [63]. Another marker is Cysteine-rich angiogenic inducer 61 (CYR61), β-catenin, CD271, and CD146, proteins involved in promoting angiogenesis, the formation of new blood vessels in HSCs [86,87,88]

Candidate Homo sapiens genes, from OCR of the figure and alias matching: CDH2, CCN1, KLF4, NANOG
